1-deoxy-D-xylulose 5-phosphate biosynthesis in Listeria innocua serovar 6a (strain ATCC BAA-680 / CLIP 11262)

Class: Metabolic intermediate biosynthesis

Sub-pathway: 1-deoxy-D-xylulose 5-phosphate from D-glyceraldehyde 3-phosphate and pyruvate
Step 1 of 1: 1-deoxy-D-xylulose-5-phosphate synthase, gene dxs (lin1402), UniProt Q92BZ0, EC 2.2.1.7
  D-glyceraldehyde 3-phosphate + pyruvate + H(+) = 1-deoxy-D-xylulose 5-phosphate + CO2 [RHEA:12605]
  Cofactors: Mg(2+), thiamine diphosphate
  Function: Catalyzes the acyloin condensation reaction between C atoms 2 and 3 of pyruvate and glyceraldehyde 3-phosphate to yield 1-deoxy-D-xylulose-5-phosphate (DXP).
  Evidence for the pathway: by sequence model
